CellML model: A Hypothalamic-Pituitary-Adrenal System Model

Publication: PMID 16112688

The hypothalamic pituitary adrenal (HPA) axis represents a neuroendocrine system which plays an essential role in maintaining body homeostasis in response to stress. These stresses can be physical (e.g. infection) or psychological (e.g. fear), and both activate the hypothalamus to secrete corticotropin releasing hormone (CRH). In turn, the presence of CRH in the circulation stimulates the pituitary to release adrenocorticotropic hormone (ACTH) into the blood, where it travels to the adrenal glands and induces the secretion of cortisol from the adrenal cortex. Cortisol has a negative feedback effect on the hypothalamus and pituitary such that the secretion of CRH and ACTH are inhibited.
The HPA system operates as a complex feedforward and feedback control system. There are three main pathways of activation for this system:
The internal biological clock, the hypothalamic supraiasmatic nucleus (SCN) with circadian oscillations in hormone levels;
Ultradian oscillations due to pulsatile patterns of HPA system hormone secretion and negative feedback loops; and
Stressful events (as described above) can also activate the HPA system and additional cortisol secretion occurs on top of the circadian and ultradian hormone oscillations.
Direct experimental assessment of complex biological systems is generally very difficult, and our understanding of these systems has been improved by the development of mathematical models. Several mathematical models describing the HPA system have been published (most recently by Gupta et al. (2007), and this model can be found in the CellML model repository along with other HPA models). The mathematical model described here in CellML (see figure below) is a four-dimensional non-linear differential equation model which can be used to analyse plasma cortisol levels in humans.
The complete original paper reference is cited below:
Mathematical modeling of the hypothalamic-pituitary-adrenal system activity., Smiljana Jelic, Zeljko Cupic, and Ljiljana Kolar-Anic, 2005, Mathematical Biosciences , 197, pp173-187. (Full text (HTML) and PDF versions of the article are available on the Mathematical Biosciences website.) PubMed ID: 16112688

Component a
  d(a)/dtime = K - ((1 + alpha + beta) * a + a * g^2)
Component g
  d(g)/dtime = (1 - alpha) * a + a * g^2 - (L + gamma * g)
Component reaction_constants
  values: k2 = 0.0006 first order rate constant, k3 = 4.8e-06 first order rate constant, k6 = 0.000891 first order rate constant, k7 = 0.006831 first order rate constant, k0 = 8.7831e-11 first order rate constant, k4 = 2.1e+12 third order rate constant, km = 6.9001e-14 first order rate constant
  alpha = k3 / k2
  beta = k6 / k2
  gamma = k7 / k2
  K = (k0^2 * k4 / k2^3)^0.5
  L = (km^2 * k4 / k2^3)^0.5